Reactions recorded in HMDB (Homo sapiens)

2-{[5,7-dihydroxy-2-(4-hydroxy-3-methoxyphenyl)-5H-chromen-3-yl]oxy}-6-(hydroxymethyl)oxane-3,4,5-triol = 3,4,5-trihydroxy-6-{[5-hydroxy-2-(4-hydroxy-3-methoxyphenyl)-3-{[3,4,5-trihydroxy-6-(hydroxymethyl)oxan-2-yl]oxy}-5H-chromen-7-yl]oxy}oxane-2-carboxylic acid
2-{[5,7-dihydroxy-2-(4-hydroxy-3-methoxyphenyl)-5H-chromen-3-yl]oxy}-6-(hydroxymethyl)oxane-3,4,5-triol = 6-[4-(5,7-dihydroxy-3-{[3,4,5-trihydroxy-6-(hydroxymethyl)oxan-2-yl]oxy}-5H-chromen-2-yl)-2-methoxyphenoxy]-3,4,5-trihydroxyoxane-2-carboxylic acid
2-{[5,7-dihydroxy-2-(4-hydroxy-3-methoxyphenyl)-5H-chromen-3-yl]oxy}-6-(hydroxymethyl)oxane-3,4,5-triol = [4-(5,7-dihydroxy-3-{[3,4,5-trihydroxy-6-(hydroxymethyl)oxan-2-yl]oxy}-5H-chromen-2-yl)-2-methoxyphenyl]oxidanesulfonic acid
Cyanidin 3-O-[[4-Hydroxy-3,5-dimethoxycinnamoyl-(->2)-b-D-glucopyranosyl-(1->2)]-[4-hydroxy-3-methoxycinnamoyl-(->6)]-b-D-glucopyranoside] 5-O-(6-O-malonyl-b-D-glucopyranoside) = Cyanidin 3-(6-feruloyl-2'-sinapoylsophoroside) 5-glucoside
Monardaein = {[6-({5-[(6-{[(2-carboxyacetyl)oxy]methyl}-3,4,5-trihydroxyoxan-2-yl)oxy]-7-hydroxy-2-(4-oxocyclohexa-2,5-dien-1-ylidene)-2H-chromen-3-yl}oxy)-3,4,5-trihydroxyoxan-2-yl]methyl}[1-hydroxy-3-(4-hydroxyphenyl)prop-2-en-1-ylidene]oxidanium
{[6-({5-[(6-{[(2-carboxyacetyl)oxy]methyl}-3,4,5-trihydroxyoxan-2-yl)oxy]-7-hydroxy-2-(4-oxocyclohexa-2,5-dien-1-ylidene)-2H-chromen-3-yl}oxy)-3,4,5-trihydroxyoxan-2-yl]methyl}[1-hydroxy-3-(4-hydroxyphenyl)prop-2-en-1-ylidene]oxidanium = [1-hydroxy-3-(4-hydroxyphenyl)prop-2-en-1-ylidene][(3,4,5-trihydroxy-6-{[7-hydroxy-2-(4-oxocyclohexa-2,5-dien-1-ylidene)-5-{[3,4,5-trihydroxy-6-(hydroxymethyl)oxan-2-yl]oxy}-2H-chromen-3-yl]oxy}oxan-2-yl)methyl]oxidanium
{[6-({5-[(6-{[(2-carboxyacetyl)oxy]methyl}-3,4,5-trihydroxyoxan-2-yl)oxy]-7-hydroxy-2-(4-oxocyclohexa-2,5-dien-1-ylidene)-2H-chromen-3-yl}oxy)-3,4,5-trihydroxyoxan-2-yl]methyl}[1-hydroxy-3-(4-hydroxyphenyl)prop-2-en-1-ylidene]oxidanium = 5-[(6-{[(2-carboxyacetyl)oxy]methyl}-3,4,5-trihydroxyoxan-2-yl)oxy]-7-hydroxy-2-(4-hydroxyphenyl)-3-{[3,4,5-trihydroxy-6-(hydroxymethyl)oxan-2-yl]oxy}-1λ⁴-chromen-1-ylium
5,7-dihydroxy-3-{[3,4,5-trihydroxy-6-(hydroxymethyl)oxan-2-yl]oxy}-2-(3,4,5-trihydroxyphenyl)-4H-chromen-4-one = 6-[5-(5,7-dihydroxy-4-oxo-3-{[3,4,5-trihydroxy-6-(hydroxymethyl)oxan-2-yl]oxy}-4H-chromen-2-yl)-2,3-dihydroxyphenoxy]-3,4,5-trihydroxyoxane-2-carboxylic acid
5,7-dihydroxy-3-{[3,4,5-trihydroxy-6-(hydroxymethyl)oxan-2-yl]oxy}-2-(3,4,5-trihydroxyphenyl)-4H-chromen-4-one = 6-[4-(5,7-dihydroxy-4-oxo-3-{[3,4,5-trihydroxy-6-(hydroxymethyl)oxan-2-yl]oxy}-4H-chromen-2-yl)-2,6-dihydroxyphenoxy]-3,4,5-trihydroxyoxane-2-carboxylic acid
5,7-dihydroxy-3-{[3,4,5-trihydroxy-6-(hydroxymethyl)oxan-2-yl]oxy}-2-(3,4,5-trihydroxyphenyl)-4H-chromen-4-one = 3,4,5-trihydroxy-6-[(5-hydroxy-4-oxo-3-{[3,4,5-trihydroxy-6-(hydroxymethyl)oxan-2-yl]oxy}-2-(3,4,5-trihydroxyphenyl)-4H-chromen-7-yl)oxy]oxane-2-carboxylic acid
5,7-dihydroxy-3-{[3,4,5-trihydroxy-6-(hydroxymethyl)oxan-2-yl]oxy}-2-(3,4,5-trihydroxyphenyl)-4H-chromen-4-one = 3,4,5-trihydroxy-6-[(7-hydroxy-4-oxo-3-{[3,4,5-trihydroxy-6-(hydroxymethyl)oxan-2-yl]oxy}-2-(3,4,5-trihydroxyphenyl)-4H-chromen-5-yl)oxy]oxane-2-carboxylic acid
Pyranodelphinin A = 7-{3-[(6-carboxy-3,4,5-trihydroxyoxan-2-yl)oxy]-4,5-dihydroxyphenyl}-11-hydroxy-3-methyl-6-[(3,4,5-trihydroxy-6-{[(3,4,5-trihydroxy-6-methyloxan-2-yl)oxy]methyl}oxan-2-yl)oxy]-2λ⁴,8-dioxatricyclo[7.3.1.0⁵,¹³]trideca-1,3,5(13),6,9,11-hexaen-2-ylium
Pyranodelphinin A = 7-{4-[(6-carboxy-3,4,5-trihydroxyoxan-2-yl)oxy]-3,5-dihydroxyphenyl}-11-hydroxy-3-methyl-6-[(3,4,5-trihydroxy-6-{[(3,4,5-trihydroxy-6-methyloxan-2-yl)oxy]methyl}oxan-2-yl)oxy]-2λ⁴,8-dioxatricyclo[7.3.1.0⁵,¹³]trideca-1,3,5(13),6,9,11-hexaen-2-ylium
Pyranodelphinin A = 11-[(6-carboxy-3,4,5-trihydroxyoxan-2-yl)oxy]-3-methyl-6-[(3,4,5-trihydroxy-6-{[(3,4,5-trihydroxy-6-methyloxan-2-yl)oxy]methyl}oxan-2-yl)oxy]-7-(3,4,5-trihydroxyphenyl)-2λ⁴,8-dioxatricyclo[7.3.1.0⁵,¹³]trideca-1,3,5(13),6,9,11-hexaen-2-ylium
6,11-dihydroxy-3-methyl-7-(3,4,5-trihydroxyphenyl)-2λ⁴,8-dioxatricyclo[7.3.1.0⁵,¹³]trideca-1,3,5(13),6,9,11-hexaen-2-ylium = 7-{3-[(6-carboxy-3,4,5-trihydroxyoxan-2-yl)oxy]-4,5-dihydroxyphenyl}-6,11-dihydroxy-3-methyl-2λ⁴,8-dioxatricyclo[7.3.1.0⁵,¹³]trideca-1,3,5(13),6,9,11-hexaen-2-ylium
6,11-dihydroxy-3-methyl-7-(3,4,5-trihydroxyphenyl)-2λ⁴,8-dioxatricyclo[7.3.1.0⁵,¹³]trideca-1,3,5(13),6,9,11-hexaen-2-ylium = 7-{4-[(6-carboxy-3,4,5-trihydroxyoxan-2-yl)oxy]-3,5-dihydroxyphenyl}-6,11-dihydroxy-3-methyl-2λ⁴,8-dioxatricyclo[7.3.1.0⁵,¹³]trideca-1,3,5(13),6,9,11-hexaen-2-ylium
6,11-dihydroxy-3-methyl-7-(3,4,5-trihydroxyphenyl)-2λ⁴,8-dioxatricyclo[7.3.1.0⁵,¹³]trideca-1,3,5(13),6,9,11-hexaen-2-ylium = 11-[(6-carboxy-3,4,5-trihydroxyoxan-2-yl)oxy]-6-hydroxy-3-methyl-7-(3,4,5-trihydroxyphenyl)-2λ⁴,8-dioxatricyclo[7.3.1.0⁵,¹³]trideca-1,3,5(13),6,9,11-hexaen-2-ylium
Pyranodelphinin B = 7-{3-[(6-carboxy-3,4,5-trihydroxyoxan-2-yl)oxy]-4,5-dihydroxyphenyl}-11-hydroxy-3-methyl-6-{[3,4,5-trihydroxy-6-(hydroxymethyl)oxan-2-yl]oxy}-2λ⁴,8-dioxatricyclo[7.3.1.0⁵,¹³]trideca-1,3,5(13),6,9,11-hexaen-2-ylium
Pyranodelphinin B = 7-{4-[(6-carboxy-3,4,5-trihydroxyoxan-2-yl)oxy]-3,5-dihydroxyphenyl}-11-hydroxy-3-methyl-6-{[3,4,5-trihydroxy-6-(hydroxymethyl)oxan-2-yl]oxy}-2λ⁴,8-dioxatricyclo[7.3.1.0⁵,¹³]trideca-1,3,5(13),6,9,11-hexaen-2-ylium
6,11-dihydroxy-3-(hydroxymethyl)-7-(3,4,5-trihydroxyphenyl)-2λ⁴,8-dioxatricyclo[7.3.1.0⁵,¹³]trideca-1,3,5(13),6,9,11-hexaen-2-ylium = 7-{3-[(6-carboxy-3,4,5-trihydroxyoxan-2-yl)oxy]-4,5-dihydroxyphenyl}-6,11-dihydroxy-3-(hydroxymethyl)-2λ⁴,8-dioxatricyclo[7.3.1.0⁵,¹³]trideca-1,3,5(13),6,9,11-hexaen-2-ylium
6,11-dihydroxy-3-(hydroxymethyl)-7-(3,4,5-trihydroxyphenyl)-2λ⁴,8-dioxatricyclo[7.3.1.0⁵,¹³]trideca-1,3,5(13),6,9,11-hexaen-2-ylium = 7-{4-[(6-carboxy-3,4,5-trihydroxyoxan-2-yl)oxy]-3,5-dihydroxyphenyl}-6,11-dihydroxy-3-(hydroxymethyl)-2λ⁴,8-dioxatricyclo[7.3.1.0⁵,¹³]trideca-1,3,5(13),6,9,11-hexaen-2-ylium
6,11-dihydroxy-3-(hydroxymethyl)-7-(3,4,5-trihydroxyphenyl)-2λ⁴,8-dioxatricyclo[7.3.1.0⁵,¹³]trideca-1,3,5(13),6,9,11-hexaen-2-ylium = 11-[(6-carboxy-3,4,5-trihydroxyoxan-2-yl)oxy]-6-hydroxy-3-(hydroxymethyl)-7-(3,4,5-trihydroxyphenyl)-2λ⁴,8-dioxatricyclo[7.3.1.0⁵,¹³]trideca-1,3,5(13),6,9,11-hexaen-2-ylium
6,11-dihydroxy-3-(hydroxymethyl)-7-(3,4,5-trihydroxyphenyl)-2λ⁴,8-dioxatricyclo[7.3.1.0⁵,¹³]trideca-1,3,5(13),6,9,11-hexaen-2-ylium = {4-hydroxy-7-[(sulfooxy)methyl]-3-(3,4,5-trihydroxyphenyl)-2,8-dioxatricyclo[7.3.1.0⁵,¹³]trideca-1(12),3,5(13),6,9-pentaen-11-ylidene}oxidanium
6,11-dihydroxy-3-methyl-7-(2,3,4,5-tetrahydroxyphenyl)-2λ⁴,8-dioxatricyclo[7.3.1.0⁵,¹³]trideca-1,3,5(13),6,9,11-hexaen-2-ylium = 7-{2-[(6-carboxy-3,4,5-trihydroxyoxan-2-yl)oxy]-3,4,5-trihydroxyphenyl}-6,11-dihydroxy-3-methyl-2λ⁴,8-dioxatricyclo[7.3.1.0⁵,¹³]trideca-1,3,5(13),6,9,11-hexaen-2-ylium
6,11-dihydroxy-3-methyl-7-(2,3,4,5-tetrahydroxyphenyl)-2λ⁴,8-dioxatricyclo[7.3.1.0⁵,¹³]trideca-1,3,5(13),6,9,11-hexaen-2-ylium = 7-{3-[(6-carboxy-3,4,5-trihydroxyoxan-2-yl)oxy]-2,4,5-trihydroxyphenyl}-6,11-dihydroxy-3-methyl-2λ⁴,8-dioxatricyclo[7.3.1.0⁵,¹³]trideca-1,3,5(13),6,9,11-hexaen-2-ylium
6,11-dihydroxy-3-methyl-7-(2,3,4,5-tetrahydroxyphenyl)-2λ⁴,8-dioxatricyclo[7.3.1.0⁵,¹³]trideca-1,3,5(13),6,9,11-hexaen-2-ylium = 7-{4-[(6-carboxy-3,4,5-trihydroxyoxan-2-yl)oxy]-2,3,5-trihydroxyphenyl}-6,11-dihydroxy-3-methyl-2λ⁴,8-dioxatricyclo[7.3.1.0⁵,¹³]trideca-1,3,5(13),6,9,11-hexaen-2-ylium
6,11-dihydroxy-3-methyl-7-(2,3,4,5-tetrahydroxyphenyl)-2λ⁴,8-dioxatricyclo[7.3.1.0⁵,¹³]trideca-1,3,5(13),6,9,11-hexaen-2-ylium = 7-{5-[(6-carboxy-3,4,5-trihydroxyoxan-2-yl)oxy]-2,3,4-trihydroxyphenyl}-6,11-dihydroxy-3-methyl-2λ⁴,8-dioxatricyclo[7.3.1.0⁵,¹³]trideca-1,3,5(13),6,9,11-hexaen-2-ylium
6,11-dihydroxy-3-methyl-7-(2,3,4,5-tetrahydroxyphenyl)-2λ⁴,8-dioxatricyclo[7.3.1.0⁵,¹³]trideca-1,3,5(13),6,9,11-hexaen-2-ylium = 11-[(6-carboxy-3,4,5-trihydroxyoxan-2-yl)oxy]-6-hydroxy-3-methyl-7-(2,3,4,5-tetrahydroxyphenyl)-2λ⁴,8-dioxatricyclo[7.3.1.0⁵,¹³]trideca-1,3,5(13),6,9,11-hexaen-2-ylium
(S)-Naringenin 8-C-(2''-rhamnosylglucoside) = 6-(4-{8-[4,5-dihydroxy-6-(hydroxymethyl)-3-[(3,4,5-trihydroxy-6-methyloxan-2-yl)oxy]oxan-2-yl]-5,7-dihydroxy-4-oxo-3,4-dihydro-2H-1-benzopyran-2-yl}phenoxy)-3,4,5-trihydroxyoxane-2-carboxylic acid
(S)-Naringenin 8-C-(2''-rhamnosylglucoside) = 6-({8-[4,5-dihydroxy-6-(hydroxymethyl)-3-[(3,4,5-trihydroxy-6-methyloxan-2-yl)oxy]oxan-2-yl]-7-hydroxy-2-(4-hydroxyphenyl)-4-oxo-3,4-dihydro-2H-1-benzopyran-5-yl}oxy)-3,4,5-trihydroxyoxane-2-carboxylic acid
(S)-Naringenin 8-C-(2''-rhamnosylglucoside) = 6-({8-[4,5-dihydroxy-6-(hydroxymethyl)-3-[(3,4,5-trihydroxy-6-methyloxan-2-yl)oxy]oxan-2-yl]-5-hydroxy-2-(4-hydroxyphenyl)-4-oxo-3,4-dihydro-2H-1-benzopyran-7-yl}oxy)-3,4,5-trihydroxyoxane-2-carboxylic acid
5,7-dihydroxy-2-(4-hydroxyphenyl)-8-[3,4,5-trihydroxy-6-(hydroxymethyl)oxan-2-yl]-3,4-dihydro-2H-1-benzopyran-4-one = 6-(4-{5,7-dihydroxy-4-oxo-8-[3,4,5-trihydroxy-6-(hydroxymethyl)oxan-2-yl]-3,4-dihydro-2H-1-benzopyran-2-yl}phenoxy)-3,4,5-trihydroxyoxane-2-carboxylic acid
5,7-dihydroxy-2-(4-hydroxyphenyl)-8-[3,4,5-trihydroxy-6-(hydroxymethyl)oxan-2-yl]-3,4-dihydro-2H-1-benzopyran-4-one = 3,4,5-trihydroxy-6-{[7-hydroxy-2-(4-hydroxyphenyl)-4-oxo-8-[3,4,5-trihydroxy-6-(hydroxymethyl)oxan-2-yl]-3,4-dihydro-2H-1-benzopyran-5-yl]oxy}oxane-2-carboxylic acid
5,7-dihydroxy-2-(4-hydroxyphenyl)-8-[3,4,5-trihydroxy-6-(hydroxymethyl)oxan-2-yl]-3,4-dihydro-2H-1-benzopyran-4-one = 3,4,5-trihydroxy-6-{[5-hydroxy-2-(4-hydroxyphenyl)-4-oxo-8-[3,4,5-trihydroxy-6-(hydroxymethyl)oxan-2-yl]-3,4-dihydro-2H-1-benzopyran-7-yl]oxy}oxane-2-carboxylic acid
5,7-dihydroxy-2-(4-hydroxyphenyl)-8-[3,4,5-trihydroxy-6-(hydroxymethyl)oxan-2-yl]-3,4-dihydro-2H-1-benzopyran-4-one = (4-{5,7-dihydroxy-4-oxo-8-[3,4,5-trihydroxy-6-(hydroxymethyl)oxan-2-yl]-3,4-dihydro-2H-1-benzopyran-2-yl}phenyl)oxidanesulfonic acid
5,7-dihydroxy-2-(4-hydroxyphenyl)-8-[3,4,5-trihydroxy-6-(hydroxymethyl)oxan-2-yl]-3,4-dihydro-2H-1-benzopyran-4-one = ({6-[5,7-dihydroxy-2-(4-hydroxyphenyl)-4-oxo-3,4-dihydro-2H-1-benzopyran-8-yl]-3,4,5-trihydroxyoxan-2-yl}methoxy)sulfonic acid
5,7-dihydroxy-2-(4-hydroxyphenyl)-8-[3,4,5-trihydroxy-6-(hydroxymethyl)oxan-2-yl]-3,4-dihydro-2H-1-benzopyran-4-one = {6-[5,7-dihydroxy-2-(4-hydroxyphenyl)-4-oxo-3,4-dihydro-2H-1-benzopyran-8-yl]-4,5-dihydroxy-2-(hydroxymethyl)oxan-3-yl}oxidanesulfonic acid
5,7-dihydroxy-2-(4-hydroxyphenyl)-8-[3,4,5-trihydroxy-6-(hydroxymethyl)oxan-2-yl]-3,4-dihydro-2H-1-benzopyran-4-one = {2-[5,7-dihydroxy-2-(4-hydroxyphenyl)-4-oxo-3,4-dihydro-2H-1-benzopyran-8-yl]-3,5-dihydroxy-6-(hydroxymethyl)oxan-4-yl}oxidanesulfonic acid
5,7-dihydroxy-2-(4-hydroxyphenyl)-8-[3,4,5-trihydroxy-6-(hydroxymethyl)oxan-2-yl]-3,4-dihydro-2H-1-benzopyran-4-one = {2-[5,7-dihydroxy-2-(4-hydroxyphenyl)-4-oxo-3,4-dihydro-2H-1-benzopyran-8-yl]-4,5-dihydroxy-6-(hydroxymethyl)oxan-3-yl}oxidanesulfonic acid
5,7-dihydroxy-2-phenyl-8-[3,4,5-trihydroxy-6-(hydroxymethyl)oxan-2-yl]-3,4-dihydro-2H-1-benzopyran-4-one = 3,4,5-trihydroxy-6-({7-hydroxy-4-oxo-2-phenyl-8-[3,4,5-trihydroxy-6-(hydroxymethyl)oxan-2-yl]-3,4-dihydro-2H-1-benzopyran-5-yl}oxy)oxane-2-carboxylic acid
5,7-dihydroxy-2-phenyl-8-[3,4,5-trihydroxy-6-(hydroxymethyl)oxan-2-yl]-3,4-dihydro-2H-1-benzopyran-4-one = 3,4,5-trihydroxy-6-({5-hydroxy-4-oxo-2-phenyl-8-[3,4,5-trihydroxy-6-(hydroxymethyl)oxan-2-yl]-3,4-dihydro-2H-1-benzopyran-7-yl}oxy)oxane-2-carboxylic acid
5,7-dihydroxy-2-phenyl-8-[3,4,5-trihydroxy-6-(hydroxymethyl)oxan-2-yl]-3,4-dihydro-2H-1-benzopyran-4-one = [6-(5,7-dihydroxy-4-oxo-2-phenyl-3,4-dihydro-2H-1-benzopyran-8-yl)-4,5-dihydroxy-2-(hydroxymethyl)oxan-3-yl]oxidanesulfonic acid
5,7-dihydroxy-2-phenyl-8-[3,4,5-trihydroxy-6-(hydroxymethyl)oxan-2-yl]-3,4-dihydro-2H-1-benzopyran-4-one = [2-(5,7-dihydroxy-4-oxo-2-phenyl-3,4-dihydro-2H-1-benzopyran-8-yl)-3,5-dihydroxy-6-(hydroxymethyl)oxan-4-yl]oxidanesulfonic acid
5,7-dihydroxy-2-phenyl-8-[3,4,5-trihydroxy-6-(hydroxymethyl)oxan-2-yl]-3,4-dihydro-2H-1-benzopyran-4-one = [2-(5,7-dihydroxy-4-oxo-2-phenyl-3,4-dihydro-2H-1-benzopyran-8-yl)-4,5-dihydroxy-6-(hydroxymethyl)oxan-3-yl]oxidanesulfonic acid
2-[2,6-dihydroxy-4-methoxy-3-(3-methylbut-2-en-1-yl)phenyl]-7-hydroxy-3,4-dihydro-2H-1-benzopyran-4-one = 3,4,5-trihydroxy-6-[3-hydroxy-2-(7-hydroxy-4-oxo-3,4-dihydro-2H-1-benzopyran-2-yl)-5-methoxy-4-(3-methylbut-2-en-1-yl)phenoxy]oxane-2-carboxylic acid
2-[2,6-dihydroxy-4-methoxy-3-(3-methylbut-2-en-1-yl)phenyl]-7-hydroxy-3,4-dihydro-2H-1-benzopyran-4-one = 6-({2-[2,6-dihydroxy-4-methoxy-3-(3-methylbut-2-en-1-yl)phenyl]-4-oxo-3,4-dihydro-2H-1-benzopyran-7-yl}oxy)-3,4,5-trihydroxyoxane-2-carboxylic acid
2-[2,6-dihydroxy-4-methoxy-3-(3-methylbut-2-en-1-yl)phenyl]-7-hydroxy-3,4-dihydro-2H-1-benzopyran-4-one = 3,4,5-trihydroxy-6-[3-hydroxy-2-(7-hydroxy-4-oxo-3,4-dihydro-2H-1-benzopyran-2-yl)-5-methoxy-6-(3-methylbut-2-en-1-yl)phenoxy]oxane-2-carboxylic acid
2-[4,6-dihydroxy-2-methoxy-3-(3-methylbut-2-en-1-yl)phenyl]-7-hydroxy-3,4-dihydro-2H-1-benzopyran-4-one = 3,4,5-trihydroxy-6-[5-hydroxy-2-(7-hydroxy-4-oxo-3,4-dihydro-2H-1-benzopyran-2-yl)-3-methoxy-4-(3-methylbut-2-en-1-yl)phenoxy]oxane-2-carboxylic acid
2-[4,6-dihydroxy-2-methoxy-3-(3-methylbut-2-en-1-yl)phenyl]-7-hydroxy-3,4-dihydro-2H-1-benzopyran-4-one = 6-({2-[4,6-dihydroxy-2-methoxy-3-(3-methylbut-2-en-1-yl)phenyl]-4-oxo-3,4-dihydro-2H-1-benzopyran-7-yl}oxy)-3,4,5-trihydroxyoxane-2-carboxylic acid
2-[4,6-dihydroxy-2-methoxy-3-(3-methylbut-2-en-1-yl)phenyl]-7-hydroxy-3,4-dihydro-2H-1-benzopyran-4-one = 3,4,5-trihydroxy-6-[5-hydroxy-4-(7-hydroxy-4-oxo-3,4-dihydro-2H-1-benzopyran-2-yl)-3-methoxy-2-(3-methylbut-2-en-1-yl)phenoxy]oxane-2-carboxylic acid
Cinchonain Id 7-glucoside = 6-{4-[12-(3,4-dihydroxyphenyl)-13-hydroxy-4-oxo-8-{[3,4,5-trihydroxy-6-(hydroxymethyl)oxan-2-yl]oxy}-3,11-dioxatricyclo[8.4.0.0²,⁷]tetradeca-1,7,9-trien-6-yl]-2-hydroxyphenoxy}-3,4,5-trihydroxyoxane-2-carboxylic acid
Cinchonain Id 7-glucoside = 6-{5-[12-(3,4-dihydroxyphenyl)-13-hydroxy-4-oxo-8-{[3,4,5-trihydroxy-6-(hydroxymethyl)oxan-2-yl]oxy}-3,11-dioxatricyclo[8.4.0.0²,⁷]tetradeca-1,7,9-trien-6-yl]-2-hydroxyphenoxy}-3,4,5-trihydroxyoxane-2-carboxylic acid
Cinchonain Id 7-glucoside = 6-{4-[6-(3,4-dihydroxyphenyl)-13-hydroxy-4-oxo-8-{[3,4,5-trihydroxy-6-(hydroxymethyl)oxan-2-yl]oxy}-3,11-dioxatricyclo[8.4.0.0²,⁷]tetradeca-1,7,9-trien-12-yl]-2-hydroxyphenoxy}-3,4,5-trihydroxyoxane-2-carboxylic acid
Cinchonain Id 7-glucoside = 6-{5-[6-(3,4-dihydroxyphenyl)-13-hydroxy-4-oxo-8-{[3,4,5-trihydroxy-6-(hydroxymethyl)oxan-2-yl]oxy}-3,11-dioxatricyclo[8.4.0.0²,⁷]tetradeca-1,7,9-trien-12-yl]-2-hydroxyphenoxy}-3,4,5-trihydroxyoxane-2-carboxylic acid
6,12-bis(3,4-dihydroxyphenyl)-8,13-dihydroxy-3,11-dioxatricyclo[8.4.0.0²,⁷]tetradeca-1(10),2(7),8-trien-4-one = 6-{4-[12-(3,4-dihydroxyphenyl)-8,13-dihydroxy-4-oxo-3,11-dioxatricyclo[8.4.0.0²,⁷]tetradeca-1(10),2(7),8-trien-6-yl]-2-hydroxyphenoxy}-3,4,5-trihydroxyoxane-2-carboxylic acid
6,12-bis(3,4-dihydroxyphenyl)-8,13-dihydroxy-3,11-dioxatricyclo[8.4.0.0²,⁷]tetradeca-1(10),2(7),8-trien-4-one = 6-{5-[12-(3,4-dihydroxyphenyl)-8,13-dihydroxy-4-oxo-3,11-dioxatricyclo[8.4.0.0²,⁷]tetradeca-1(10),2(7),8-trien-6-yl]-2-hydroxyphenoxy}-3,4,5-trihydroxyoxane-2-carboxylic acid
6,12-bis(3,4-dihydroxyphenyl)-8,13-dihydroxy-3,11-dioxatricyclo[8.4.0.0²,⁷]tetradeca-1(10),2(7),8-trien-4-one = 6-{4-[6-(3,4-dihydroxyphenyl)-8,13-dihydroxy-4-oxo-3,11-dioxatricyclo[8.4.0.0²,⁷]tetradeca-1(10),2(7),8-trien-12-yl]-2-hydroxyphenoxy}-3,4,5-trihydroxyoxane-2-carboxylic acid
6,12-bis(3,4-dihydroxyphenyl)-8,13-dihydroxy-3,11-dioxatricyclo[8.4.0.0²,⁷]tetradeca-1(10),2(7),8-trien-4-one = 6-{5-[6-(3,4-dihydroxyphenyl)-8,13-dihydroxy-4-oxo-3,11-dioxatricyclo[8.4.0.0²,⁷]tetradeca-1(10),2(7),8-trien-12-yl]-2-hydroxyphenoxy}-3,4,5-trihydroxyoxane-2-carboxylic acid
6,12-bis(3,4-dihydroxyphenyl)-8,13-dihydroxy-3,11-dioxatricyclo[8.4.0.0²,⁷]tetradeca-1(10),2(7),8-trien-4-one = 6-{[6,12-bis(3,4-dihydroxyphenyl)-13-hydroxy-4-oxo-3,11-dioxatricyclo[8.4.0.0²,⁷]tetradeca-1,7,9-trien-8-yl]oxy}-3,4,5-trihydroxyoxane-2-carboxylic acid
6,12-bis(3,4-dihydroxyphenyl)-8,13-dihydroxy-3,11-dioxatricyclo[8.4.0.0²,⁷]tetradeca-1(10),2(7),8-trien-4-one = {5-[12-(3,4-dihydroxyphenyl)-8,13-dihydroxy-4-oxo-3,11-dioxatricyclo[8.4.0.0²,⁷]tetradeca-1(10),2(7),8-trien-6-yl]-2-hydroxyphenyl}oxidanesulfonic acid